Organism: Bos taurus (Bovine)

Sub-pathway: (S)-lactate from pyruvate
Step 1 of 1: L-lactate dehydrogenase A chain, gene LDHA, UniProt P19858, EC 1.1.1.27, 1.1.1.-
  (S)-lactate + NAD(+) <=> pyruvate + NADH + H(+) [RHEA:23444]
  2-oxoglutarate + NADH + H(+) => (S)-2-hydroxyglutarate + NAD(+) [RHEA:57172]
  Location: Cytoplasm
  Evidence for the pathway: by similarity
Step 1 of 1: L-lactate dehydrogenase A-like 6B, gene LDHAL6B, UniProt Q3T056, EC 1.1.1.27
  (S)-lactate + NAD(+) = pyruvate + NADH + H(+) [RHEA:23444]
Step 1 of 1: L-lactate dehydrogenase B chain, gene LDHB, UniProt Q5E9B1, EC 1.1.1.27
  (S)-lactate + NAD(+) <=> pyruvate + NADH + H(+) [RHEA:23444]
  Location: Cytoplasm. Mitochondrion inner membrane; Peripheral membrane protein
  Function: Interconverts simultaneously and stereospecifically pyruvate and lactate with concomitant interconversion of NADH and NAD(+).
  Evidence for the pathway: by similarity

Pathway: pyruvate fermentation to lactate (fermentation) in Bos taurus (Bovine).
